Organism: Homo sapiens
Source: OmniPath, locational category of intercellular communication

Members (4203):
- NOS3, NOSTRIN, NOTCH1, NOTCH2, NOTCH3, NOTCH4, NOX1, NOX3, NOX4, NOX5, NOXA1, NOXO1, NPBWR1, NPBWR2, NPC1L1, NPFFR1, NPFFR2, NPHS1, NPHS2, NPR1, NPR2, NPR3, NPSR1, NPTN, NPY1R, NPY2R, NPY4R, NPY4R2, NPY5R, NRAC, NRAS, NRCAM, NRN1, NRN1L, NRP1, NRP2, NRROS, NRSN1, NRXN1, NRXN2, NRXN3, NSMF, NT5E, NTM, NTNG1, NTNG2, NTRK1, NTRK2, NTRK3, NTSR1
- NTSR2, NUMA1, NUMB, OCLN, OGFR, OLR1, OMG, OPALIN, OPCML, OPN1MW, OPN1MW2, OPN1MW3, OPN1SW, OPN3, OPN4, OPN5, OPRD1, OPRK1, OPRL1, OPRM1, OR10A2, OR10A3, OR10A4, OR10A5, OR10A6, OR10A7, OR10AC1, OR10AD1, OR10AG1, OR10C1, OR10D3, OR10D4P, OR10G2, OR10G3, OR10G4, OR10G6, OR10G7, OR10G8, OR10G9, OR10H1, OR10H2, OR10H3, OR10H4, OR10H5, OR10J1, OR10J3, OR10J4, OR10J5, OR10J6P, OR10K1
- OR10K2, OR10P1, OR10Q1, OR10R2, OR10S1, OR10T2, OR10V1, OR10W1, OR10X1, OR10Z1, OR11A1, OR11G2, OR11H1, OR11H12, OR11H2, OR11H4, OR11H6, OR11H7, OR11L1, OR12D1, OR12D2, OR12D3, OR13A1, OR13C2, OR13C3, OR13C4, OR13C5, OR13C6P, OR13C7, OR13C8, OR13C9, OR13D1, OR13F1, OR13G1, OR13H1, OR13J1, OR14A16, OR14A2, OR14C36, OR14I1, OR14J1, OR14K1, OR14L1, OR1A1, OR1A2, OR1B1, OR1C1, OR1D2, OR1D4, OR1D5
- OR1E1, OR1E2, OR1E3, OR1F1, OR1F12P, OR1F2P, OR1G1, OR1I1, OR1J1, OR1J2, OR1J4, OR1K1, OR1L1, OR1L3, OR1L4, OR1L6, OR1L8, OR1M1, OR1N1, OR1P1, OR1Q1, OR1S1, OR1S2, OR2A1, OR2A12, OR2A14, OR2A2, OR2A25, OR2A4, OR2A5, OR2A7, OR2AE1, OR2AG1, OR2AG2, OR2AJ1, OR2AK2, OR2AP1, OR2AT4, OR2B11, OR2B2, OR2B3, OR2B6, OR2B8, OR2C1, OR2C3, OR2D2, OR2D3, OR2F1, OR2F2, OR2G2
- OR2G3, OR2G6, OR2H1, OR2H2, OR2I1, OR2J1, OR2J2, OR2J3, OR2K2, OR2L13, OR2L2, OR2L3, OR2L5, OR2L8, OR2M2, OR2M3, OR2M4, OR2M5, OR2M7, OR2S2, OR2T1, OR2T10, OR2T11, OR2T12, OR2T2, OR2T27, OR2T29, OR2T3, OR2T33, OR2T34, OR2T35, OR2T4, OR2T5, OR2T6, OR2T7, OR2T8, OR2V1, OR2V2, OR2W1, OR2W3, OR2W5P, OR2W6P, OR2Y1, OR2Z1, OR3A1, OR3A2, OR3A3, OR3A4P, OR4A15, OR4A16
- OR4A47, OR4A4P, OR4A5, OR4A8, OR4B1, OR4C11, OR4C12, OR4C13, OR4C15, OR4C16, OR4C3, OR4C45, OR4C46, OR4C5, OR4C6, OR4D1, OR4D10, OR4D11, OR4D2, OR4D5, OR4D6, OR4D9, OR4E1, OR4E2, OR4F15, OR4F17, OR4F21, OR4F3, OR4F4, OR4F5, OR4F6, OR4K1, OR4K13, OR4K14, OR4K15, OR4K17, OR4K2, OR4K3, OR4K5, OR4L1, OR4M1, OR4M2, OR4N2, OR4N4, OR4N5, OR4P4, OR4Q2, OR4Q3, OR4S1, OR4S2
- OR4X1, OR4X2, OR51A2, OR51A4, OR51A7, OR51B2, OR51B4, OR51B5, OR51B6, OR51D1, OR51E1, OR51E2, OR51F1, OR51F2, OR51G1, OR51G2, OR51H1, OR51I1, OR51I2, OR51J1, OR51L1, OR51M1, OR51Q1, OR51S1, OR51T1, OR51V1, OR52A1, OR52A4P, OR52A5, OR52B2, OR52B4, OR52B6, OR52D1, OR52E1, OR52E2, OR52E4, OR52E5, OR52E6, OR52I1, OR52I2, OR52J3, OR52K1, OR52K2, OR52L1, OR52L2P, OR52M1, OR52N1, OR52N2, OR52N4, OR52N5
- OR52P1, OR52R1, OR52W1, OR52Z1P, OR56A1, OR56A3, OR56A4, OR56A5, OR56B1, OR56B2, OR56B4, OR5A1, OR5A2, OR5AC1, OR5AC2, OR5AK2, OR5AK3P, OR5AL1, OR5AN1, OR5AP2, OR5AR1, OR5AS1, OR5AU1, OR5B12, OR5B17, OR5B2, OR5B21, OR5B3, OR5BS1, OR5C1, OR5D13, OR5D14, OR5D16, OR5D18, OR5F1, OR5G3, OR5H1, OR5H14, OR5H15, OR5H2, OR5H6, OR5H8, OR5I1, OR5J2, OR5K1, OR5K2, OR5K3, OR5K4, OR5L1, OR5L2
- OR5M1, OR5M10, OR5M11, OR5M3, OR5M8, OR5M9, OR5P2, OR5P3, OR5T1, OR5T2, OR5T3, OR5V1, OR5W2, OR6A2, OR6B1, OR6B2, OR6B3, OR6C1, OR6C2, OR6C3, OR6C4, OR6C6, OR6C65, OR6C68, OR6C70, OR6C74, OR6C75, OR6C76, OR6F1, OR6J1, OR6K2, OR6K3, OR6K6, OR6M1, OR6N1, OR6N2, OR6P1, OR6Q1, OR6S1, OR6T1, OR6V1, OR6X1, OR6Y1, OR7A10, OR7A17, OR7A2P, OR7A5, OR7C1, OR7C2, OR7D2
- OR7D4, OR7E24, OR7G1, OR7G2, OR7G3, OR8A1, OR8B12, OR8B2, OR8B3, OR8B4, OR8B8, OR8D1, OR8D2, OR8D4, OR8G1, OR8G2P, OR8G3, OR8G5, OR8H1, OR8H2, OR8H3, OR8I2, OR8J1, OR8J3, OR8K1, OR8K3, OR8K5, OR8S1, OR8U1, OR8U3, OR8U8, OR8U9, OR9A1P, OR9A2, OR9A4, OR9G1, OR9G4, OR9G9, OR9H1, OR9I1, OR9K2, OR9Q1, OR9Q2, ORAI1, ORAI2, ORAI3, OSBPL2, OSBPL3, OSBPL6, OSBPL7
- OSCAR, OSCP1, OSMR, OTOA, OTOF, OTOG, OTOP1, OTOP2, OTOP3, OXGR1, OXTR, P2RX1, P2RX2, P2RX3, P2RX4, P2RX5, P2RX6, P2RX7, P2RY1, P2RY10, P2RY11, P2RY12, P2RY13, P2RY14, P2RY2, P2RY4, P2RY6, P2RY8, P4HB, PA2G4, PACC1, PACSIN1, PACSIN2, PACSIN3, PAG1, PAK1, PALM, PALM2AKAP2, PALM3, PALS1, PANX1, PANX2, PANX3, PAQR5, PAQR6, PAQR7, PAQR8, PAQR9, PARD3, PARD6A
- PARD6B, PARD6G, PARK7, PARM1, PARVA, PARVB, PARVG, PATJ, PCDH1, PCDH10, PCDH11X, PCDH11Y, PCDH12, PCDH15, PCDH17, PCDH18, PCDH19, PCDH20, PCDH7, PCDH8, PCDH9, PCDHA1, PCDHA10, PCDHA11, PCDHA12, PCDHA13, PCDHA2, PCDHA3, PCDHA4, PCDHA5, PCDHA6, PCDHA7, PCDHA8, PCDHA9, PCDHAC1, PCDHAC2, PCDHB1, PCDHB10, PCDHB11, PCDHB12, PCDHB13, PCDHB14, PCDHB15, PCDHB18P, PCDHB2, PCDHB3, PCDHB4, PCDHB5, PCDHB6, PCDHB7
- PCDHB8, PCDHB9, PCDHGA1, PCDHGA10, PCDHGA11, PCDHGA12, PCDHGA2, PCDHGA3, PCDHGA4, PCDHGA5, PCDHGA6, PCDHGA7, PCDHGA8, PCDHGA9, PCDHGB1, PCDHGB2, PCDHGB3, PCDHGB4, PCDHGB5, PCDHGB6, PCDHGB7, PCDHGC3, PCDHGC4, PCDHGC5, PCSK4, PDCD1, PDCD10, PDCD1LG2, PDE2A, PDE4B, PDE4D, PDE6A, PDE6C, PDE9A, PDGFC, PDGFRA, PDGFRB, PDIA6, PDPK1, PDPN, PDXDC1, PDXP, PDZD11, PDZK1, PDZK1IP1, PEAR1, PECAM1, PEPD, PERP, PGAP6
- PGCKA1, PGF, PGM5, PHB1, PHB2, PHEX, PHKA1, PHKA2, PHKB, PI4K2A, PI4K2B, PI4KA, PICALM, PIEZO1, PIEZO2, PIGR, PIK3AP1, PIK3C2A, PIK3C2B, PIK3CA, PIK3CG, PIK3IP1, PIK3R1, PIK3R5, PIK3R6, PILRA, PILRB, PIM1, PIP4K2A, PIP4K2B, PIP4P1, PIP4P2, PIP5K1A, PIP5K1B, PIP5K1C, PJA2, PKD1, PKD1L3, PKD2, PKD2L1, PKDREJ, PKHD1, PKN1, PKP1, PKP3, PKP4, PLA2G2A, PLA2G2F, PLA2G3, PLA2G4C
- PLA2G4E, PLA2G4F, PLA2G5, PLA2G6, PLA2R1, PLAAT3, PLAUR, PLB1, PLCB4, PLCE1, PLCH2, PLD2, PLEKHA1, PLEKHA2, PLEKHG4B, PLEKHG5, PLEKHH2, PLEKHM3, PLEKHN1, PLEKHO1, PLET1, PLGRKT, PLIN4, PLLP, PLP1, PLPP1, PLPP2, PLPP3, PLPP5, PLPPR1, PLPPR5, PLSCR1, PLSCR4, PLVAP, PLXDC1, PLXNA1, PLXNA2, PLXNA3, PLXNA4, PLXNB1, PLXNB2, PLXNB3, PLXNC1, PLXND1, PMP22, PNKD, PNPLA2, PODXL, PODXL2, PON2
- POPDC1, POPDC2, POTED, PPIP5K1, PPL, PPP1R16A, PPP1R16B, PPP1R9B, PPP2R1A, PPP2R2B, PPP3CA, PPP3R1, PPP5C, PRAME, PREX1, PRF1, PRICKLE3, PRIMA1, PRKACA, PRKACB, PRKAR1A, PRKAR1B, PRKAR2A, PRKAR2B, PRKCA, PRKCD, PRKCE, PRKCG, PRKCQ, PRKCZ, PRKD1, PRKD2, PRKG2, PRLHR, PRLR, PRMT8, PRND, PRNP, PROCR, PROKR1, PROKR2, PROM1, PROM2, PRR7, PRRG2, PRRG4, PRRT1, PRRT2, PRSS21, PRSS41
- PRSS42P, PRSS55, PRSS8, PRTG, PRTN3, PRX, PSCA, PSD, PSD2, PSD3, PSD4, PSEN1, PSENEN, PSKH1, PSTPIP1, PTAFR, PTCH1, PTCH2, PTCHD1, PTCRA, PTGDR, PTGDR2, PTGER1, PTGER2, PTGER3, PTGER4, PTGFR, PTGFRN, PTGIR, PTH1R, PTH2R, PTK2, PTK2B, PTK7, PTOV1, PTP4A1, PTP4A2, PTP4A3, PTPN13, PTPN3, PTPN4, PTPRA, PTPRB, PTPRC, PTPRD, PTPRE, PTPRF, PTPRG, PTPRH, PTPRJ
- PTPRK, PTPRM, PTPRN, PTPRO, PTPRQ, PTPRR, PTPRS, PTPRT, PTPRU, PTPRZ1, PVR, PVRIG, PXDNL, PXK, QRFPR, QRICH1, QSOX2, RAB11A, RAB11FIP2, RAB13, RAB15, RAB18, RAB19, RAB22A, RAB23, RAB25, RAB28, RAB29, RAB2B, RAB33A, RAB35, RAB38, RAB39A, RAB39B, RAB3A, RAB3B, RAB3C, RAB3D, RAB40A, RAB40B, RAB40C, RAB44, RAB4B, RAB5A, RAB5B, RAB5C, RAB8A, RAB8B, RAB9A, RAB9B
- RABAC1, RAC1, RAC3, RACGAP1, RACK1, RAET1E, RAET1G, RAET1L, RAF1, RALA, RALB, RALBP1, RALGPS1, RALGPS2, RAMP1, RAMP2, RAMP3, RANBP9, RANGRF, RAP1A, RAP1B, RAP1BL, RAPGEF2, RAPGEF6, RAPH1, RAPSN, RASA3, RASA4, RASA4B, RASD1, RASD2, RASGRF2, RASGRP1, RASGRP2, RASGRP4, RASL10A, RASL10B, RBSN, RCC2, RDX, RECK, RELL1, RELL2, RELT, REM2, RET, RFFL, RFTN1, RFTN2, RGMA
- RGMB, RGS1, RGS14, RGS19, RGS2, RGS3, RGS6, RGS7, RGS7BP, RGS8, RHAG, RHBDF2, RHBDL2, RHBG, RHCG, RHD, RHEX, RHOA, RHOB, RHOC, RHOD, RHOF, RHOG, RHOH, RHOJ, RHOQ, RHOU, RHOV, RICTOR, RIMBP2, RIMS1, RIMS2, RIPK1, RIPK2, RIPOR2, RIT1, RIT2, RND1, RNF144A, RNF167, RNF34, RNF43, RNF5, ROBO1, ROBO2, ROBO3, ROBO4, ROCK1, ROCK2, ROR1
- ROR2, ROS1, RP2, RPE65, RPH3A, RPSA, RPSA2, RRAD, RRAS, RRAS2, RS1, RSC1A1, RTBDN, RTL8C, RTN2, RTN4, RTN4R, RTN4RL1, RTN4RL2, RTP1, RTP2, RUSC2, RXFP1, RXFP2, RXFP3, RXFP4, RYK, S100A12, S100A6, S100A8, S100A9, S1PR1, S1PR2, S1PR3, S1PR4, S1PR5, SAPCD2, SARAF, SCAMP5, SCARA5, SCARB1, SCARF1, SCIMP, SCN10A, SCN11A, SCN1A, SCN1B, SCN2A, SCN2B, SCN3A
- SCN3B, SCN4A, SCN4B, SCN5A, SCN7A, SCN8A, SCN9A, SCNN1A, SCNN1B, SCNN1D, SCNN1G, SCRIB, SCTR, SCUBE1, SDC1, SDC2, SDC3, SDC4, SDCBP, SDCBP2, SDF4, SDK1, SDK2, SECTM1, SELE, SELENOK, SELL, SELP, SELPLG, SEMA4A, SEMA4B, SEMA4C, SEMA4D, SEMA4F, SEMA4G, SEMA5A, SEMA5B, SEMA6A, SEMA6B, SEMA6C, SEMA6D, SEMA7A, SEPHS1, SERINC2, SERINC3, SERINC5, SEZ6, SEZ6L2, SFRP1, SFTPA1
- SFTPA2, SGCA, SGCB, SGCD, SGCE, SGCG, SGCZ, SGK1, SGMS2, SGPP1, SH2B2, SH2B3, SH2D3C, SH3BGRL, SHANK2, SHB, SHH, SHISA4, SHROOM2, SHROOM3, SI, SIDT2, SIGIRR, SIGLEC1, SIGLEC10, SIGLEC12, SIGLEC14, SIGLEC15, SIGLEC5, SIGLEC6, SIGLEC7, SIGLEC8, SIGLEC9, SIGMAR1, SIPA1L3, SIRPA, SIRPB1, SIRPG, SIT1, SKAP1, SLA2, SLAMF1, SLAMF6, SLAMF7, SLAMF9, SLC10A1, SLC10A4, SLC10A7, SLC11A2, SLC12A1
- SLC12A2, SLC12A3, SLC12A4, SLC12A5, SLC12A6, SLC12A7, SLC12A9, SLC13A1, SLC13A2, SLC13A3, SLC13A5, SLC14A1, SLC14A2, SLC15A1, SLC15A2, SLC16A1, SLC16A10, SLC16A11, SLC16A12, SLC16A13, SLC16A14, SLC16A2, SLC16A3, SLC16A4, SLC16A5, SLC16A6, SLC16A7, SLC16A8, SLC16A9, SLC17A1, SLC17A2, SLC17A3, SLC17A4, SLC17A5, SLC17A6, SLC17A7, SLC17A8, SLC19A1, SLC19A2, SLC1A1, SLC1A2, SLC1A3, SLC1A5, SLC1A6, SLC20A1, SLC20A2, SLC22A1, SLC22A11, SLC22A12, SLC22A13
- SLC22A15, SLC22A16, SLC22A17, SLC22A2, SLC22A24, SLC22A3, SLC22A4, SLC22A5, SLC22A6, SLC22A7, SLC22A8, SLC22A9, SLC23A1, SLC23A2, SLC24A1, SLC24A2, SLC24A3, SLC24A4, SLC26A1, SLC26A11, SLC26A2, SLC26A3, SLC26A4, SLC26A5, SLC26A6, SLC26A7, SLC26A9, SLC27A1, SLC27A2, SLC27A5, SLC27A6, SLC28A1, SLC28A2, SLC28A3, SLC29A1, SLC29A2, SLC29A3, SLC29A4, SLC2A1, SLC2A11, SLC2A12, SLC2A13, SLC2A14, SLC2A2, SLC2A3, SLC2A4, SLC2A5, SLC2A7, SLC2A8, SLC2A9
- SLC30A1, SLC30A10, SLC30A5, SLC30A8, SLC31A1, SLC34A1, SLC34A2, SLC34A3, SLC35G1, SLC35G2, SLC36A1, SLC36A2, SLC37A1, SLC38A1, SLC38A2, SLC38A3, SLC38A4, SLC38A5, SLC38A6, SLC39A1, SLC39A10, SLC39A11, SLC39A14, SLC39A2, SLC39A3, SLC39A4, SLC39A5, SLC39A6, SLC39A8, SLC39A9, SLC3A1, SLC3A2, SLC40A1, SLC41A1, SLC41A2, SLC43A1, SLC43A2, SLC43A3, SLC44A1, SLC44A2, SLC44A4, SLC44A5, SLC46A1, SLC46A2, SLC47A1, SLC47A2, SLC4A1, SLC4A10, SLC4A11, SLC4A2
- SLC4A3, SLC4A4, SLC4A5, SLC4A7, SLC4A8, SLC4A9, SLC50A1, SLC51A, SLC51B, SLC52A1, SLC52A2, SLC52A3, SLC5A1, SLC5A10, SLC5A11, SLC5A12, SLC5A2, SLC5A3, SLC5A4, SLC5A5, SLC5A6, SLC5A8, SLC5A9, SLC67A1, SLC6A1, SLC6A11, SLC6A12, SLC6A13, SLC6A14, SLC6A19, SLC6A2, SLC6A20, SLC6A3, SLC6A4, SLC6A5, SLC6A6, SLC6A8, SLC6A9, SLC7A1, SLC7A10, SLC7A11, SLC7A13, SLC7A2, SLC7A3, SLC7A5, SLC7A6, SLC7A7, SLC7A8, SLC7A9, SLC8A1
- SLC8A2, SLC8A3, SLC9A1, SLC9A2, SLC9A3, SLC9A4, SLC9A5, SLC9A6, SLC9A7, SLC9A8, SLC9A9, SLC9B2, SLCO1A2, SLCO1B1, SLCO1B3, SLCO1B3-SLCO1B7, SLCO1B7, SLCO1C1, SLCO2A1, SLCO2B1, SLCO3A1, SLCO4A1, SLCO4C1, SLCO5A1, SLCO6A1, SLITRK2, SLITRK3, SLITRK4, SLITRK6, SLMAP, SMAGP, SMAP1, SMIM1, SMIM23, SMIM43, SMIM9, SMO, SMPD2, SMPD3, SMPD4, SMPDL3B, SMURF1, SMURF2, SNAP23, SNAP25, SNAP91, SNTA1, SNTB1, SNTG2, SNX11
- SNX18, SNX20, SNX5, SNX9, SOCS7, SORBS1, SORBS2, SORCS2, SORCS3, SORL1, SORT1, SPACA4, SPACA6, SPAM1, SPEF1, SPHK1, SPINT1, SPINT2, SPIRE1, SPIRE2, SPN, SPNS2, SPPL2B, SPRED1, SPRED2, SPRED3, SPRN, SPTBN1, SRC, SRGAP2, SRGN, SSPN, SSTR1, SSTR2, SSTR3, SSTR4, SSTR5, ST14, ST6GAL1, ST8SIA2, STAB1, STAB2, STAC, STAC2, STAC3, STBD1, STEAP1, STEAP2, STEAP4, STIM1
- STING1, STK10, STK17B, STK32A, STOM, STOML1, STOML2, STOML3, STRA6, STUB1, STX19, STX1A, STX3, STX4, STXBP2, STXBP3, STXBP5, STXBP5L, SUCNR1, SUMO1, SUSD2, SUSD3, SV2B, SVIL, SVIP, SWAP70, SYK, SYMPK, SYNDIG1, SYNE2, SYNJ2, SYT1, SYT15, SYT3, SYT7, SYT8, SYTL1, SYTL2, SYTL3, SYTL4, TAAR1, TAAR2, TAAR3P, TAAR5, TAAR6, TAAR8, TAAR9, TACR1, TACR2, TACR3
- TAMALIN, TAOK3, TAPBPL, TARM1, TAS1R1, TAS1R2, TAS1R3, TAS2R16, TAS2R2, TAX1BP3, TBC1D10B, TBC1D24, TBC1D3, TBC1D30, TBC1D3B, TBC1D3C, TBC1D3D, TBC1D3E, TBC1D3F, TBC1D3G, TBC1D3H, TBC1D3I, TBC1D3K, TBC1D3L, TBCD, TBXA2R, TCAF1, TCAF2, TCHP, TCTN1, TCTN2, TCTN3, TEC, TECTA, TECTB, TEK, TENM1, TENM2, TENM3, TENM4, TESC, TEX101, TF, TFR2, TFRC, TGFA, TGFBR1, TGFBR2, TGFBR3, TGFBR3L
- TGM2, TGOLN2, THBD, THEM4, THSD7A, THY1, TIAM1, TICAM2, TIE1, TIGIT, TIMD4, TIRAP, TJAP1, TJP1, TJP2, TJP3, TLCD1, TLCD2, TLCD3A, TLN2, TLR1, TLR2, TLR3, TLR4, TLR5, TLR6, TM4SF5, TM7SF3, TMC1, TMC2, TMED1, TMED10, TMEFF1, TMEM100, TMEM102, TMEM106A, TMEM106B, TMEM114, TMEM117, TMEM119, TMEM120A, TMEM123, TMEM127, TMEM131L, TMEM132A, TMEM147, TMEM150A, TMEM150B, TMEM150C, TMEM161A
- TMEM161B, TMEM163, TMEM167A, TMEM170B, TMEM174, TMEM182, TMEM184A, TMEM198, TMEM204, TMEM216, TMEM219, TMEM233, TMEM240, TMEM25, TMEM259, TMEM266, TMEM268, TMEM30A, TMEM30B, TMEM43, TMEM53, TMEM59, TMEM59L, TMEM63A, TMEM63B, TMEM63C, TMEM65, TMEM67, TMEM81, TMEM87A, TMEM88, TMEM8B, TMEM95, TMEM98, TMIGD1, TMIGD2, TMIGD3, TMPRSS11B, TMPRSS11D, TMPRSS11E, TMPRSS12, TMPRSS13, TMPRSS2, TMPRSS4, TMPRSS5, TMPRSS6, TMPRSS7, TMPRSS9, TNF, TNFAIP8L3
- TNFRSF10A, TNFRSF10B, TNFRSF10C, TNFRSF10D, TNFRSF11A, TNFRSF11B, TNFRSF12A, TNFRSF13B, TNFRSF13C, TNFRSF14, TNFRSF17, TNFRSF18, TNFRSF1A, TNFRSF1B, TNFRSF21, TNFRSF25, TNFRSF4, TNFRSF6B, TNFRSF8, TNFRSF9, TNFSF10, TNFSF11, TNFSF12, TNFSF13, TNFSF13B, TNFSF14, TNFSF15, TNFSF18, TNFSF4, TNFSF8, TNK2, TNS2, TP53I13, TPBG, TPO, TPSG1, TRA, TRABD2A, TRABD2B, TRAC, TRAF2, TRAF3IP3, TRAF4, TRAJ3, TRAJ31, TRAJ42, TRARG1, TRAT1, TRAV1-1, TRAV1-2
- TRAV10, TRAV12-1, TRAV12-2, TRAV12-3, TRAV13-1, TRAV13-2, TRAV14DV4, TRAV16, TRAV17, TRAV18, TRAV19, TRAV2, TRAV20, TRAV21, TRAV22, TRAV23DV6, TRAV24, TRAV25, TRAV26-1, TRAV26-2, TRAV27, TRAV29DV5, TRAV3, TRAV30, TRAV34, TRAV35, TRAV36DV7, TRAV38-1, TRAV38-2DV8, TRAV39, TRAV4, TRAV40, TRAV41, TRAV5, TRAV6, TRAV7, TRAV8-1, TRAV8-2, TRAV8-3, TRAV8-4, TRAV8-6, TRAV9-1, TRAV9-2, TRB, TRBC1, TRBC2, TRBD1, TRBJ1-1, TRBJ1-2, TRBJ1-3
- TRBJ1-4, TRBJ1-5, TRBJ1-6, TRBJ2-1, TRBJ2-2, TRBJ2-3, TRBJ2-4, TRBJ2-5, TRBJ2-6, TRBJ2-7, TRBV10-1, TRBV10-2, TRBV10-3, TRBV11-1, TRBV11-2, TRBV11-3, TRBV12-3, TRBV12-4, TRBV12-5, TRBV13, TRBV14, TRBV16, TRBV17, TRBV18, TRBV19, TRBV2, TRBV20-1, TRBV23-1, TRBV24-1, TRBV25-1, TRBV27, TRBV28, TRBV29-1, TRBV3-1, TRBV30, TRBV4-1, TRBV4-2, TRBV4-3, TRBV5-1, TRBV5-3, TRBV5-4, TRBV5-5, TRBV5-6, TRBV5-7, TRBV5-8, TRBV6-1, TRBV6-2, TRBV6-3, TRBV6-4, TRBV6-5
- TRBV6-6, TRBV6-7, TRBV6-8, TRBV6-9, TRBV7-1, TRBV7-2, TRBV7-3, TRBV7-4, TRBV7-6, TRBV7-7, TRBV7-8, TRBV7-9, TRBV9, TRDC, TRDD1, TRDJ1, TRDN, TRDV1, TRDV2, TRDV3, TREH, TREM1, TREM2, TREML1, TREML2, TRGC1, TRGC2, TRGJ1, TRGV1, TRGV10, TRGV11, TRGV2, TRGV3, TRGV4, TRGV5, TRGV8, TRGV9, TRHDE, TRHR, TRIM72, TRIP10, TRIP6, TRPA1, TRPC1, TRPC3, TRPC4, TRPC5, TRPC6, TRPC7, TRPM1
- TRPM2, TRPM3, TRPM4, TRPM5, TRPM6, TRPM7, TRPM8, TRPV1, TRPV2, TRPV3, TRPV4, TRPV5, TRPV6, TSC2, TSC22D1, TSHR, TSPAN1, TSPAN10, TSPAN12, TSPAN13, TSPAN14, TSPAN15, TSPAN17, TSPAN3, TSPAN33, TSPAN4, TSPAN5, TSPAN8, TSPO2, TTC17, TTC7A, TTC7B, TTMP, TTYH1, TTYH2, TTYH3, TUB, TULP1, TULP3, TXK, TYRO3, TYROBP, UBE2B, UBE2D3, UBL3, UBQLN1, ULBP1, ULBP2, ULBP3, UMOD
- UMODL1, UNC13A, UNC13B, UNC5A, UNC5B, UNC5C, UNC5D, UNC79, UNC80, UNC93A, UPK2, UPK3A, UPK3B, USH1G, USP12, USP14, USP6, USP8, UTS2R, VAMP2, VAMP5, VAMP8, VANGL1, VANGL2, VAPA, VASP, VCAM1, VCL, VDAC1, VEPH1, VEZT, VHL, VIM, VIPR1, VIPR2, VLDLR, VMP1, VN1R1, VN1R17P, VN1R2, VN1R3, VN1R4, VN1R5, VNN1, VNN2, VPS28, VSIG10, VSIG10L, VSIG4, VSIG8
- VSIR, VSTM2B, VSTM2L, VSTM4, VSTM5, VTCN1, VXN, WASF2, WASHC2A, WASHC2C, WBP1, WDPCP, WDR54, WLS, WNK2, WWP1, WWTR1, XCR1, XG, XKR3, XKR4, XKR5, XKR6, XKR7, XKR8, XKR9, XKRX, XPNPEP2, XPR1, YAP1, YES1, YIF1A, YIF1B, YIPF3, YRDC, YWHAQ, ZACN, ZAN, ZAP70, ZDHHC2, ZDHHC20, ZDHHC21, ZDHHC4, ZDHHC5, ZG16B, ZMYND10, ZMYND19, ZNRF3, ZP1, ZP2
- ZP3, ZP4, ZYX

Category: plasma membrane (part 2 of 2)